Acne inversa
KEGG disease H00681
Also called: Hidradenitis suppurativa
Category: Skin disease

Acne inversa (AI), also known as hidradenitis suppurativa, is a chronic inflammatory disorder of hair follicles involving the apocrine gland-bearing areas of the body. Its characteristic features include recurrent formation of painful skin abscesses, fistulating sinuses, and disfiguring scars.

Genes:
(ACNINV1) NCSTN (nicastrin)
(ACNINV2) PSENEN (presenilin enhancer, gamma-secretase subunit)
(ACNINV3) PSEN1 (presenilin 1)

Pathways:
Notch signaling pathway (hsa04330)

Networks:
NOTCH signaling (nt06511)

Drugs:
Adalimumab

Classification:
Human diseases in ICD-11 classification > 14 Diseases of the skin > Skin disorders involving specific cutaneous structures > Disorders of the epidermis or epidermal appendages > Disorders of the hair follicle > ED92  Disorders involving the apocrine follicular unit
Pathway-based classification of diseases > Signal transduction > nt06511  NOTCH signaling

Cross-references:
ICD-11: ED92.0
MeSH: D017497
OMIM: 613737 142690 613736

References:
Yazdanyar S and Jemec GB. Hidradenitis suppurativa: a review of cause and treatment. Curr Opin Infect Dis 24:118-23 (2011) PMID:21192260 [description, env_factor, drug]
Li CR et al. Two novel mutations of the nicastrin gene in Chinese patients with acne inversa. Br J Dermatol 165:415-8 (2011) PMID:21495993 [ACNINV1/2/3]
Wang B et al. Gamma-secretase gene mutations in familial acne inversa. Science 330:1065 (2010) PMID:20929727 [ACNINV1/2/3]
